Reaction: Reduced glutathione + Monobromobimane <-> Hydrobromic acid + S-(Gluthathionyl)-bimane (SABIO-RK)
MetaNetX Reaction: MNXR129505

Sus scrofa: glutathione transferase (EC 2.5.1.18), GSTP1 (P80031). Source: Monobromobimane occupies a distinct xenobiotic substrate site in glutathione S-transferase pi (PMID 14573868).
  - Reduced glutathione + Monobromobimane => Hydrobromic acid + S-(Gluthathionyl)-bimane; tissue lung; rate law Michaelis-Menten; pH 6.5, 25 °C; concentration(Reduced glutathione) 0.0006 M, Vmax 0.00025 ± 1.667e-05 mol s^-1 g^-1, concentration(Monobromobimane) 1e-05 to 0.0002 M, Km(Monobromobimane) 3.33e-05 ± 3e-06 M
  - Reduced glutathione + Monobromobimane => Hydrobromic acid + S-(Gluthathionyl)-bimane; tissue lung; inhibited by S-(Hydroxyethyl)bimane; rate law Competitive inhibition; pH 6.5, 25 °C; Ki(S-(Hydroxyethyl)bimane) 5.6e-05 ± 6e-06 M, concentration(Monobromobimane) 0.0001 M, concentration(S-(Hydroxyethyl)bimane) 5e-05 to 0.0001 M, concentration(Reduced glutathione) 0.0006 M